N-(3-(aminomethyl)benzyl)acetamidine
organism not stated, Comparative Toxicogenomics Database, MeSH C104820

N-(3-(aminomethyl)benzyl)acetamidine results in decreased activity of protein:
- NOS2 (PMID 15631943)
- NOS3 (PMID 16380457)

Interactions in context:
- [N-(3-(aminomethyl)benzyl)acetamidine results in decreased activity of NOS2 protein] inhibits the reaction [TNF protein promotes the reaction [7,8-diacetoxy-4-methylcoumarin results in increased abundance of Nitric Oxide]] (PMID 20188080)
